Cofactor and Prosthetic Group Biosynthesis in Escherichia coli BL21(DE3) (part 2 of 2)
Subsystem of iB21_1397, a genome-scale metabolic model of Escherichia coli BL21(DE3). It holds 226 reactions and 178 genes.

- Molybdenum cofactor + Adenylated molybdopterin → AMP + Bis-molybdenum cofactor + Copper in the cytosol. Bis-molybdenum cofactor synthase, encoded by moeA [B21_00811].
- Bis-molybdenum cofactor + GTP + H+ → Bis-molybdopterin mono-guanine dinucleotide + Diphosphate in the cytosol. Bis-molybdopterin guanine dinucleotide synthase (single GDP), encoded by mobA [B21_03692] or (mobA [B21_03692] and mobB [B21_03691]).
- Bis-molybdopterin mono-guanine dinucleotide + GTP + H+ → Bis-molybdopterin guanine dinucleotide + Diphosphate in the cytosol. Bis-molybdopterin guanine dinucleotide synthase, encoded by mobA [B21_03692] or (mobA [B21_03692] and mobB [B21_03691]).
- Adenylated molybdopterin + Tungsten binding cofactor → AMP + Tungsten bispterin cofactor + Copper in the cytosol. Tungsten bispterin cofactor synthase, encoded by moeA [B21_00811].
- Tungsten bispterin cofactor + GTP + H+ → Tungsten bispterin cofactor mono-guanine dinucleotide + Diphosphate in the cytosol. Tungsten bispterin guanine dinucleotide synthase (single GDP), encoded by mobA [B21_03692] or (mobA [B21_03692] and mobB [B21_03691]).
- Tungsten bispterin cofactor mono-guanine dinucleotide + GTP + H+ → Tungsten bispterin cofactor guanine dinucleotide + Diphosphate in the cytosol. Tungsten bispterin guanine dinucleotide synthase, encoded by mobA [B21_03692] or (mobA [B21_03692] and mobB [B21_03691]).
- 2 H+ + Molybdate + Adenylated molybdopterin → AMP + Copper + H2O + Molybdenum cofactor in the cytosol. Molybdenum cofactor synthase, encoded by moeA [B21_00811].
- CTP + H+ + Molybdenum cofactor → Molybdopterin cytosine dinucleotide + Diphosphate in the cytosol. Molybdopterin cytidine dinucleotide synthase, encoded by ygfJ [B21_02672].
- GTP + H+ + Molybdenum cofactor → Molybdopterin guanine dinucleotide + Diphosphate in the cytosol. Molybdopterin guanine dinucleotide synthase, encoded by mobA [B21_03692] or (mobA [B21_03692] and mobB [B21_03691]).
- 2 H+ + Adenylated molybdopterin + Tungstate → AMP + Copper + H2O + Tungsten binding cofactor in the cytosol. Tungsten pterin cofactor synthase, encoded by moeA [B21_00811].
- ATP + L-Cysteine + 1-deoxy-D-xylulose 5-phosphate + L-Tyrosine → 4-Hydroxy-benzyl alcohol + 4-Methyl-5-(2-phosphoethyl)-thiazole + L-Alanine + AMP + CO2 + H2O + H+ + Diphosphate in the cytosol. Thiazole phosphate synthesis, encoded by iscS [B21_02386] and thiF [B21_03822] and (thiH [B21_03819] and thiG [B21_03820]) and thiI [B21_00375] and thiS [B21_03821].
- ATP + L-Cysteine + L-Glutamate → ADP + Gamma-L-Glutamyl-L-cysteine + H+ + Phosphate in the cytosol. Gamma-glutamylcysteine synthetase (EC 6.3.2.2), encoded by gshA [B21_02508].
- ATP + Gamma-L-Glutamyl-L-cysteine + Glycine → ADP + Reduced glutathione + H+ + Phosphate in the cytosol. Glutathione synthetase (EC 6.3.2.3), encoded by gshB [B21_02740].
- Formaldehyde + Reduced glutathione ⇌ Hydroxymethylglutathione in the cytosol. Formaldehyde glutathione ligase (spontaneous) (EC 4.4.1.22), spontaneous (no gene).
- Hydroxymethylglutathione + NAD+ ⇌ S-Formylglutathione + H+ + NADH in the cytosol. Formaldehyde dehydrogenase (EC 1.1.1.284), encoded by frmA [B21_00314].
- S-Formylglutathione + H2O → Formate + Reduced glutathione + H+ in the cytosol. S-Formylglutathione hydralase (EC 3.1.2.12), encoded by yeiG [B21_02042] or frmB [B21_00313].
- Oxidized glutathione + H+ + NADPH ⇌ 2 Reduced glutathione + NADP+ in the cytosol. Glutathione oxidoreductase (EC 1.8.1.7), encoded by gor [B21_03302].
- ATP + L-Glutamate + TRNA (Glu) → AMP + L-Glutamyl-tRNA(Glu) + Diphosphate in the cytosol. Glutamyl-tRNA synthetase (EC 6.1.1.17, 6.1.1.24), encoded by gltX [B21_02267].
- L-Glutamyl-tRNA(Glu) + H+ + NADPH → L-Glutamate 1-semialdehyde + NADP+ + TRNA (Glu) in the cytosol. Glutamyl-tRNA reductase (EC 1.2.1.70), encoded by hemA [B21_01195].
- L-Glutamate 1-semialdehyde ⇌ 5-Amino-4-oxopentanoate in the cytosol. Glutamate-1-semialdehyde aminotransferase (EC 5.4.3.8), encoded by hemL [B21_00152].
- 2 5-Amino-4-oxopentanoate → 2 H2O + H+ + Porphobilinogen in the cytosol. Porphobilinogen synthase (EC 4.2.1.24), encoded by hemB [B21_00323].
- H2O + 4 Porphobilinogen → Hydroxymethylbilane + 4 Ammonium in the cytosol. Hydroxymethylbilane synthase (EC 2.5.1.61, 4.3.1.8), encoded by hemC [B21_03629].
- Hydroxymethylbilane → H2O + Uroporphyrinogen III in the cytosol. Uroporphyrinogen-III synthase (EC 4.2.1.75), encoded by hemD [B21_03628].
- 2 S-Adenosyl-L-methionine + Uroporphyrinogen III → 2 S-Adenosyl-L-homocysteine + Dihydrosirohydrochlorin + H+ in the cytosol. Uroporphyrinogen methyltransferase (EC 2.1.1.107), encoded by hemX [B21_03627] or cysG [B21_03171].
- Dihydrosirohydrochlorin + NAD+ → H+ + NADH + Sirohydrochlorin in the cytosol. Sirohydrochlorin dehydrogenase (NAD) (EC 1.3.1.76), encoded by cysG [B21_03171].
- Co2+ + Dihydrosirohydrochlorin → Cobalt-precorrin-2 + 2 H+ in the cytosol. Sirohydrochlorin cobaltochelatase (EC 4.99.1.3), encoded by cysG [B21_03171].
- 4 H+ + Uroporphyrinogen III → 4 CO2 + Coproporphyrinogen III in the cytosol. Uroporphyrinogen decarboxylase (uroporphyrinogen III) (EC 4.1.1.37), encoded by hemE [B21_03827].
- Coproporphyrinogen III + 2 H+ + O2 → 2 CO2 + 2 H2O + Protoporphyrinogen IX in the cytosol. Coproporphyrinogen oxidase (O2 required) (EC 1.3.3.3), encoded by hemF [B21_02298].
- 1.5 O2 + Protoporphyrinogen IX → 3 H2O + Protoporphyrin in the cytosol. Protoporphyrinogen oxidase (aerobic) (EC 1.3.3.4), encoded by hemG [B21_03690].
- 3 Fumarate + Protoporphyrinogen IX → Protoporphyrin + 3 Succinate in the cytosol. Protoporphyrinogen oxidase (anaerobic) (EC 1.3.3.4), encoded by hemG [B21_03690].
- 2 S-Adenosyl-L-methionine + Coproporphyrinogen III → 2 CO2 + 2 5'-Deoxyadenosine + 2 L-Methionine + Protoporphyrinogen IX in the cytosol. Oxygen Independent coproporphyrinogen-III oxidase (EC 1.3.98.3, 1.3.99.22), encoded by hemN [B21_03701].
- L-Glutamate + 2-Oxo-3-hydroxy-4-phosphobutanoate ⇌ 2-Oxoglutarate + O-Phospho-4-hydroxy-L-threonine in the cytosol. O-Phospho-4-hydroxy-L-threonine:2-oxoglutarate aminotransferase (EC 2.6.1.52), encoded by serC [B21_00918].
- 2-Oxoglutarate + H+ + Isochorismate → 2-succinyl-5-enolpyruvyl-6-hydroxy-3-cyclohexene-1-carboxylate + CO2 in the cytosol. 2-succinyl-5-enolpyruvyl-6-hydroxy-3-cyclohexene-1-carboxylate synthase (EC 2.2.1.9), encoded by menD [B21_02150].
- 2-succinyl-5-enolpyruvyl-6-hydroxy-3-cyclohexene-1-carboxylate → 2-Succinyl-6-hydroxy-2,4-cyclohexadiene-1-carboxylate + Pyruvate in the cytosol. 2-succinyl-6-hydroxy-2,4-cyclohexadiene 1-carboxylate synthase (EC 4.2.99.20), encoded by menH [B21_02149].
- 2-Succinyl-6-hydroxy-2,4-cyclohexadiene-1-carboxylate → H2O + O-Succinylbenzoate in the cytosol. O-succinylbenzoate-CoA synthase (EC 4.2.1.113), encoded by menC [B21_02147].
- ATP + CoA + O-Succinylbenzoate → AMP + Diphosphate + O-Succinylbenzoyl-CoA in the cytosol. O-succinylbenzoate-CoA ligase (EC 6.2.1.26), encoded by menE [B21_02146].
- H+ + O-Succinylbenzoyl-CoA → 1,4-dihydroxy-2-napthoyl-CoA + H2O in the cytosol. 1,4-dihydroxy-2-napthoyl-CoA synthase, encoded by menB [B21_02148].
- 1,4-dihydroxy-2-napthoyl-CoA + H2O → CoA + 1,4-Dihydroxy-2-naphthoate + H+ in the cytosol. 1,4-dihydroxy-2-napthoyl-CoA thioesterase, encoded by ybgC [B21_00685].
- O-Succinylbenzoyl-CoA → CoA + 1,4-Dihydroxy-2-naphthoate in the cytosol. Naphthoate synthase (EC 4.1.3.36), encoded by menB [B21_02148].
- H2O + O-Phospho-4-hydroxy-L-threonine → 4-Hydroxy-L-threonine + Phosphate in the cytosol. 4-Hydroxy-L-threonine synthase (EC 4.2.3.1), encoded by thrC [B21_00004].
- 4-Hydroxy-L-threonine + ATP → ADP + H+ + O-Phospho-4-hydroxy-L-threonine in the cytosol. 4-Hydroxy-L-threonine kinase (EC 2.7.1), encoded by thrB [B21_00003].
- Chorismate → 4-Hydroxybenzoate + Pyruvate in the cytosol. Chorismate pyruvate lyase (EC 4.1.3.40), encoded by ubiC [B21_03871].
- GTP + H2O → Cyclic pyranopterin monophosphate + Diphosphate in the cytosol. Cyclic pyranopterin monophosphate synthase (EC 4.1.99.18), encoded by moaA [B21_00765] and moaC [B21_00767].
- D-Ribulose 5-phosphate → 3,4-dihydroxy-2-butanone 4-phosphate + Formate + H+ in the cytosol. 3,4-Dihydroxy-2-butanone-4-phosphate synthase (EC 4.1.99.12), encoded by ribB [B21_02863].
- 4-(1-D-Ribitylamino)-5-aminouracil + 3,4-dihydroxy-2-butanone 4-phosphate → 6,7-Dimethyl-8-(1-D-ribityl)lumazine + 2 H2O + Phosphate in the cytosol. Riboflavin synthase (EC 2.5.1.9, 2.5.1.78), encoded by ribC [B21_01623].
- 2 6,7-Dimethyl-8-(1-D-ribityl)lumazine → 4-(1-D-Ribitylamino)-5-aminouracil + Riboflavin in the cytosol. Riboflavin synthase (EC 2.5.1.9), encoded by ribE [B21_00367].
- H+ + NADPH + Riboflavin → NADP+ + Reduced riboflavin in the cytosol. Flavin reductase (EC 1.5.1.41, 1.5.1.30), encoded by fre [B21_03684] or (cysI [B21_02571] and cysJ [B21_02572]).
- H+ + NADH + Riboflavin → NAD+ + Reduced riboflavin in the cytosol. Flavin reductase (NAD) (EC 1.5.1.41, 1.5.1.36), encoded by fre [B21_03684].
- ATP + Riboflavin → ADP + FMN + H+ in the cytosol. Riboflavin kinase (EC 2.7.1.26), encoded by ribF [B21_00028].
- ATP + FMN + H+ → FAD + Diphosphate in the cytosol. FMN adenylyltransferase (EC 2.7.7.2), encoded by ribF [B21_00028].
- FMN + H+ + NADH → Reduced FMN + NAD+ in the cytosol. FMN reductase (EC 1.5.1.41, 1.5.1.42, 1.5.1.36, 1.5.1.39, 1.5.1.-), encoded by ssuE [B21_00948] or fre [B21_03684].
- FMN + H+ + NADPH → Reduced FMN + NADP+ in the cytosol. FMN reductase (EC 1.5.1.38, 1.5.1.39, 1.5.1.-), encoded by fre [B21_03684] or ssuE [B21_00948] or (cysI [B21_02571] and cysJ [B21_02572]).
- 2,3-dihydroxybenzoylserine + H2O → 2,3-Dihydroxybenzoate + L-Serine in the cytosol. 2,3-dihydroxybenzoylserine hydrolase, no gene assigned.
- 2,3-Dihydro-2,3-dihydroxybenzoate + NAD+ ⇌ 2,3-Dihydroxybenzoate + H+ + NADH in the cytosol. 2,3-dihydro-2,3-dihydroxybenzoate dehydrogenase (EC 1.3.1.28), encoded by entA [B21_00552].
- 2,3-Dihydroxybenzoate + ATP + H+ → (2,3-Dihydroxybenzoyl)adenylate + Diphosphate in the cytosol. 2,3-dihydroxybenzoate adenylate synthase (EC 2.7.7.58), encoded by entE [B21_00550].
- 3 (2,3-Dihydroxybenzoyl)adenylate + 3 L-seryl-AMP → 6 AMP + Enterochelin + 9 H+ in the cytosol. Enterochelin synthase, encoded by entD [B21_00538].
- ATP + H+ + L-Serine ⇌ Diphosphate + L-seryl-AMP in the cytosol. (L-seryl)adenylate synthase, encoded by entF [B21_00542].
- ATP + 1-deoxy-D-xylulose → ADP + 1-deoxy-D-xylulose 5-phosphate + H+ in the cytosol. 1-Deoxy-D-xylulose kinase (EC 2.7.1), encoded by xylB [B21_03367].
- D-Erythrose 4-phosphate + H2O + NAD+ ⇌ 4-Phospho-D-erythronate + 2 H+ + NADH in the cytosol. Erythrose 4-phosphate dehydrogenase (EC 1.2.1.72), encoded by epd [B21_02721] or gapA [B21_01736].
- 4-Phospho-D-erythronate + NAD+ ⇌ H+ + NADH + 2-Oxo-3-hydroxy-4-phosphobutanoate in the cytosol. Erythronate 4-phosphate (4per) dehydrogenase (EC 1.1.1.290), encoded by pdxB [B21_02205].
- FAD + H+ + NADH → FADH2 + NAD+ in the cytosol. FAD reductase (EC 1.5.1.37, 1.5.1.36, 1.5.1.45), encoded by fre [B21_03684].
- FAD + H+ + NADPH → FADH2 + NADP+ in the cytosol. FAD reductase (EC 1.5.1.45, 1.5.1.30), encoded by cysI [B21_02571] and cysJ [B21_02572].
- ATP + GDP → AMP + H+ + Guanosine 3',5'-bis(diphosphate) in the cytosol. GDP diphosphokinase (EC 2.7.6.5), encoded by relA [B21_02591] or spoT [B21_03459].
- H2O + Guanosine 3',5'-bis(diphosphate) → GDP + Diphosphate in the cytosol. Guanosine-3',5'-bis(diphosphate) 3'-diphosphatase (EC 3.1.7.2), encoded by spoT [B21_03459].
- Chorismate ⇌ Isochorismate in the cytosol. Isochorismate synthase (EC 5.4.4.2), encoded by menF [B21_02151].
- H2O + Isochorismate → 2,3-Dihydro-2,3-dihydroxybenzoate + Pyruvate in the cytosol. Isochorismatase (EC 3.3.2.1), encoded by entB [B21_00551].
- Chorismate → Isochorismate in the cytosol. Isochorismate synthase (EC 5.4.4.2), encoded by entC [B21_00549].
- ATP + Lipoate → Lipoyl-AMP + Diphosphate in the cytosol. Lipoate-ATP adenylate transferase (EC 6.3.1.20, 2.7.7.63), encoded by lplA [B21_04227].
- Lipoyl-AMP → AMP + Lipoate (protein bound) in the cytosol. Lipoyl-adenylate protein ligase, encoded by lplA [B21_04227].
- H+ + Octanoyl-ACP (n-C8:0ACP) → Acyl carrier protein + Octanoate (protein bound) in the cytosol. Lipoyl(octanoyl) transferase, encoded by lipB [B21_00588].
- S-Adenosyl-L-methionine + Malonyl CoA → S-Adenosyl-L-homocysteine + Malonyl-CoA methyl ester in the cytosol. Malonyl-CoA methyltransferase, encoded by bioC [B21_00761].
- H+ + Malonyl-[acyl-carrier protein] + Malonyl-CoA methyl ester → CO2 + CoA + 3-Oxo-glutaryl-[acyl-carrier protein] methyl ester in the cytosol. 3-Oxo-glutaryl-[ACP] methyl ester synthase, encoded by fabH [B21_01095].
- H+ + NADPH + 3-Oxo-glutaryl-[acyl-carrier protein] methyl ester → 3-Hydroxyglutaryl-[acyl-carrier protein] methyl ester + NADP+ in the cytosol. 3-Oxo-glutaryl-[ACP] methyl ester reductase, encoded by fabG [B21_01097].
- 3-Hydroxyglutaryl-[acyl-carrier protein] methyl ester → Enoylglutaryl-[acyl-carrier protein] methyl ester + H2O in the cytosol. 3-Oxo-glutaryl-[ACP] methyl ester dehydratase (EC 4.2.1.59), encoded by fabZ [B21_00177].
- Enoylglutaryl-[acyl-carrier protein] methyl ester + H+ + NADPH → Glutaryl-[acyl-carrier protein] methyl ester + NADP+ in the cytosol. Enoylglutaryl-[ACP] methyl ester reductase (EC 1.3.1.10), encoded by fabI [B21_01276].
- Glutaryl-[acyl-carrier protein] methyl ester + H+ + Malonyl-[acyl-carrier protein] → Acyl carrier protein + CO2 + 3-Oxo-pimeloyl-[acyl-carrier protein] methyl ester in the cytosol. 3-Oxo-pimeloyl-[ACP] methyl ester synthase, encoded by fabB [B21_02208].
- H+ + NADPH + 3-Oxo-pimeloyl-[acyl-carrier protein] methyl ester → 3-Hydroxypimeloyl-[acyl-carrier protein] methyl ester + NADP+ in the cytosol. 3-Oxo-pimeloyl-[ACP] methyl ester reductase, encoded by fabG [B21_01097].
- 3-Hydroxypimeloyl-[acyl-carrier protein] methyl ester → Enoylpimeloyl-[acyl-carrier protein] methyl ester + H2O in the cytosol. 3-Oxo-pimeloyl-[ACP] methyl ester dehydratase (EC 4.2.1.59), encoded by fabZ [B21_00177].
- Enoylpimeloyl-[acyl-carrier protein] methyl ester + H+ + NADPH → NADP+ + Pimeloyl-[acyl-carrier protein] methyl ester in the cytosol. Enoylpimeloyl-[ACP] methyl ester reductase (EC 1.3.1.10), encoded by fabI [B21_01276].
- H2O + Pimeloyl-[acyl-carrier protein] methyl ester → Methanol + Pimeloyl-[acyl-carrier protein] in the cytosol. Pimeloyl-[ACP] methyl ester esterase (EC 3.1.1.85), encoded by bioH [B21_03216].
- 3-Methyl-2-oxobutanoate + H2O + 5,10-Methylenetetrahydrofolate → 2-Dehydropantoate + 5,6,7,8-Tetrahydrofolate in the cytosol. 3-methyl-2-oxobutanoate hydroxymethyltransferase (EC 2.1.2.11), encoded by panB [B21_00132].
- 2-Dehydropantoate + H+ + NADPH → NADP+ + (R)-Pantoate in the cytosol. 2-dehydropantoate 2-reductase (EC 1.1.1.169), encoded by panE [B21_00377] or ilvC [B21_03601].
- H2O + NAD+ → AMP + 2 H+ + NMN in the cytosol. NAD diphosphatase (EC 3.6.1.22, 3.6.1.9), encoded by nudC [B21_03826] or ligA [B21_02272].
- ATP + H+ + NMN → NAD+ + Diphosphate in the cytosol. Nicotinamide-nucleotide adenylyltransferase (EC 2.7.7.18, 2.7.7.1), encoded by nadR [B21_04231] or nadD [B21_00597].
- H2O + NMN → Ammonium + Nicotinate D-ribonucleotide in the cytosol. Nicotinamide-nucleotide amidase (EC 3.5.1.42), no gene assigned.
- H2O + NMN → H+ + Nicotinamide + Alpha-D-Ribose 5-phosphate in the cytosol. NMN nucleosidase (EC 3.2.2.14), no gene assigned.
- H2O + Nicotinamide → Nicotinate + Ammonium in the cytosol. Nicotinamidase (EC 3.5.1.19), encoded by pncA [B21_01725].
- ATP + NAD+ → ADP + H+ + NADP+ in the cytosol. NAD kinase (EC 2.7.1.23), encoded by nadK [B21_02467].
- H2O + NAD+ → ADPribose + H+ + Nicotinamide in the cytosol. NAD nucleosidase (EC 3.5.1.-, 3.2.2.5, 3.2.2.6), no gene assigned.
- H2O + NADP+ → NAD+ + Phosphate in the cytosol. NADP phosphatase (EC 3.1.3.2, 3.1.3.-, 3.1.3.1), no gene assigned.
- ATP + Deamino-NAD+ + Ammonium → AMP + H+ + NAD+ + Diphosphate in the cytosol. NAD synthase (nh3) (EC 6.3.5.1, 6.3.1.5), encoded by nadE [B21_01697].
- ATP + H+ + Octanoate (n-C8:0) → AMP + Octanoate (protein bound) + Diphosphate in the cytosol. Octanoate non-lipoylated apo domain ligase, encoded by lplA [B21_04227].
- Reduced glutathione + H2O → Cys Gly + L-Glutamate in the periplasm. Glutathione hydralase (periplasmic) (EC 3.4.19.13), encoded by ggt [B21_03249].
- GTP + H2O → 2-Amino-4-hydroxy-6-(erythro-1,2,3-trihydroxypropyl)dihydropteridine triphosphate + Formate + H+ in the cytosol. GTP cyclohydrolase I (EC 3.5.4.16), encoded by folE [B21_02041].
- 2-Amino-4-hydroxy-6-(erythro-1,2,3-trihydroxypropyl)dihydropteridine triphosphate + H2O → Acetaldehyde + 6-carboxy-5,6,7,8-tetrahydropterin + H+ + Inorganic triphosphate in the cytosol. 6-carboxy-5,6,7,8-tetrahydropterin synthase (EC 4.1.2.50), encoded by queD [B21_02573].
- 6-carboxy-5,6,7,8-tetrahydropterin + H+ → 7-deaza-7-carboxyguanine + Ammonium in the cytosol. 7-deaza-7-carboxyguanine synthase (EC 4.3.99.3), no gene assigned.
- ATP + 7-deaza-7-carboxyguanine + Ammonium → ADP + H2O + H+ + Phosphate + 7-cyano-7-carbaguanine in the cytosol. 7-cyano-7-carbaguanine synthase (EC 6.3.4.20), encoded by queC [B21_00400].
- 3 H+ + 2 NADPH + 7-cyano-7-carbaguanine → 2 NADP+ + 7-aminomethyl-7-deazaguanine in the cytosol. 7-cyano-7-deazaguanine reductase (EC 1.7.1.13), encoded by queF [B21_02601].
- 2-Amino-4-hydroxy-6-(erythro-1,2,3-trihydroxypropyl)dihydropteridine triphosphate ⇌ Dihydromonapterin-triphosphate in the cytosol. Dihydroneopterin triphosphate 2'-epimerase (EC 5.1.99.), encoded by folX [B21_02188].
- 2-Amino-4-hydroxy-6-(erythro-1,2,3-trihydroxypropyl)dihydropteridine triphosphate + H2O → Dihydroneopterin monophosphate + H+ + Diphosphate in the cytosol. Dihydroneopterin triphosphate pyrophosphatase (EC 3.6.1.67), encoded by mutT [B21_00099] or nudB [B21_01824].
- Dihydroneopterin monophosphate + H2O → Dihydroneopterin + Phosphate in the cytosol. Dihydroneopterin monophosphate dephosphorylase (EC 3.6.1.-), no gene assigned.
- Dihydroneopterin ⇌ 6-hydroxymethyl dihydropterin + Glycolaldehyde in the cytosol. Dihydroneopterin aldolase reversible (EC 4.1.2.25), encoded by folB [B21_02878].
- 6-hydroxymethyl dihydropterin + ATP → 6-hydroxymethyl-dihydropterin pyrophosphate + AMP + H+ in the cytosol. 6-hydroxymethyl-dihydropterin pyrophosphokinase (EC 2.7.6.3), encoded by folK [B21_00140].
- Dihydroneopterin ⇌ Dihydromonapterin in the cytosol. Dihydroneopterin epimerase, encoded by folB [B21_02878].
- Dihydromonapterin + H+ + NADPH → NADP+ + Tetrahydromonapterin in the cytosol. Dihydromonapterin reductase, encoded by folM [B21_01565].
- GTP + 3 H2O → 2,5-Diamino-6-(ribosylamino)-4-(3H)-pyrimidinone 5'-phosphate + Formate + 2 H+ + Diphosphate in the cytosol. GTP cyclohydrolase II (25drapp) (EC 3.5.4.25), encoded by ribA [B21_01265].
- 2,5-Diamino-6-(ribosylamino)-4-(3H)-pyrimidinone 5'-phosphate + H2O + H+ → 5-Amino-6-(5'-phosphoribosylamino)uracil + Ammonium in the cytosol. Diaminohydroxyphosphoribosylaminopryrimidine deaminase (25drapp) (EC 3.5.4.26), encoded by ribD [B21_00366].
- 5-Amino-6-(5'-phosphoribosylamino)uracil + H+ + NADPH → 5-Amino-6-(5'-phosphoribitylamino)uracil + NADP+ in the cytosol. 5-amino-6-(5-phosphoribosylamino)uracil reductase (EC 1.1.1.193), encoded by ribD [B21_00366].
- 5-Amino-6-(5'-phosphoribitylamino)uracil + H2O → 4-(1-D-Ribitylamino)-5-aminouracil + Phosphate in the cytosol. Pyrimidine phosphatase (EC 3.1.3.104, 3.1.3.-), no gene assigned.
- ATP + GTP → AMP + Guanosine 3'-diphosphate 5'-triphosphate + H+ in the cytosol. GTP diphosphokinase (EC 2.7.6.5), encoded by relA [B21_02591].
- Guanosine 3'-diphosphate 5'-triphosphate + H2O → GTP + Diphosphate in the cytosol. Guanosine 3'-diphosphate 5'-triphosphate 3'-diphosphatase (EC 3.1.7.2), encoded by spoT [B21_03459].
- Guanosine 3'-diphosphate 5'-triphosphate + H2O → H+ + Phosphate + Guanosine 3',5'-bis(diphosphate) in the cytosol. Guanosine-5'-triphosphate,3'-diphosphate diphosphatase (EC 3.6.1.40, 3.6.1.11), encoded by gpp [B21_03606].
- ATP + Thiamin → ADP + H+ + Thiamin monophosphate in the cytosol. Thiamine kinase (EC 2.7.1.89), encoded by thiK [B21_01110].
- S-Adenosyl-L-methionine + NADPH + L-Tyrosine → P-Cresol + 5'-Deoxyadenosine + Dehydroglycine + H+ + L-Methionine + NADP+ in the cytosol. Tyrosine lyase (EC 4.1.99.19), encoded by thiG [B21_03820].
- D-biotin d-sulfoxide + H+ + NADH → Biotin + H2O + NAD+ in the cytosol. Biotin sulfoxide reductase, encoded by bisC [B21_03352].
- D-biotin d-sulfoxide + H+ + NADPH → Biotin + H2O + NADP+ in the cytosol. Biotin sulfoxide reductase (EC 1.-.-.-), encoded by bisC [B21_03352].
- H2O + NMN → Phosphate + N Ribosylnicotinamide in the extracellular space. Nmn hydrolysis (EC 3.1.3.5, 3.1.3.-), encoded by queD [B21_02573].
- ATP + N Ribosylnicotinamide → ADP + H+ + NMN in the cytosol. Ribosylnicotinamide kinase (EC 2.7.1.22), encoded by nadR [B21_04231].